# rhamnopyranosyl-N-acetylglucosaminyl-diphospho-decaprenol beta-1,3/1,4-galactofuranosyltransferase
KEGG ortholog K16649
Symbol: glft1
EC: 2.4.1.287

Reactions catalysed:
  UDP-alpha-D-galactofuranose + Rhamnosyl-N-acetyl-glucosaminyl-decaprenyl diphosphate <=> UDP + Glycolipid 3 (R12078)
  UDP-alpha-D-galactofuranose + Glycolipid 3 <=> UDP + Glycolipid 4 (R12079)

Pathways:
  Arabinogalactan biosynthesis - Mycobacterium (map00572)
  Metabolic pathways (map01100)

Modules:
  Galactofuranan biosynthesis, decaprenyl phosphate + UDP-GlcNAc (+ dTDP-Rha/UDP-Galf) => GL-5 (M00888)

Functional classification:
  KEGG Orthology (KO) > Brite Hierarchies > Protein families: metabolism > Glycosyltransferases
  Enzymes > 2. Transferases > 2.4  Glycosyltransferases > 2.4.1  Hexosyltransferases > 2.4.1.287  rhamnopyranosyl-N-acetylglucosaminyl-diphospho-decaprenol beta-1,4/1,5-galactofuranosyltransferase
  Glycosyltransferases > Polysaccharide > Bacterial polysaccharide (excluding LPS)
  Glycosyltransferase reactions [br08203.html] > Other reactions

Genes in model organisms:
  Mycobacterium tuberculosis H37Rv: glfT1

Cross-references:
  COG: COG1216
  CAZy: GT2

References:
  Belanova M et al. Galactosyl transferases in mycobacterial cell wall synthesis. J Bacteriol 190:1141-5 (2008) doi:10.1128/JB.01326-07
